# yccM

Organism: Escherichia coli K-12 MG1655
Source: RegulonDB 14.5
Location: 1052289-1053362, reverse strand
Promoter sequences: the transcription start is the capital letter

Genes in order:
1. yccM (b0992): putative electron transport protein YccM

Transcription units:
- yccM; repressed by Nac. Weak evidence.
